RHEA:40843: octadecanoyl-CoA + FAD + H(+) = (2E)-octadecenoyl-CoA + FADH2

Left side:
- octadecanoyl-CoA [stearoyl-CoA(4−)]: CHEBI:57394; formula C39H66N7O17P3S, charge -4; SMILES CCCCCCCCCCCCCCCCCC(=O)SCCNC(=O)CCNC(=O)[C@H](O)C(C)(C)COP(=O)([O-])OP(=O)([O-])OC[C@H]1O[C@@H](n2cnc3c(N)ncnc32)[C@H](O)[C@@H]1OP(=O)([O-])[O-]
- FAD [FAD(3−)]: CHEBI:57692; formula C27H30N9O15P2, charge -3; SMILES Cc1cc2nc3c(=O)[n-]c(=O)nc-3n(C[C@H](O)[C@H](O)[C@H](O)COP(=O)([O-])OP(=O)([O-])OC[C@H]3O[C@@H](n4cnc5c(N)ncnc54)[C@H](O)[C@@H]3O)c2cc1C
- H(+) [hydron]: CHEBI:15378; formula H, charge 1; SMILES [H+]
Right side:
- (2E)-octadecenoyl-CoA [trans-2-octadecenoyl-CoA(4−)]: CHEBI:71412; formula C39H64N7O17P3S, charge -4; SMILES CCCCCCCCCCCCCCC/C=C/C(=O)SCCNC(=O)CCNC(=O)[C@H](O)C(C)(C)COP(=O)([O-])OP(=O)([O-])OC[C@H]1O[C@@H](n2cnc3c(N)ncnc32)[C@H](O)[C@@H]1OP(=O)([O-])[O-]
- FADH2 [FADH2(2−)]: CHEBI:58307; formula C27H33N9O15P2, charge -2; SMILES Cc1cc2c(cc1C)N(C[C@H](O)[C@H](O)[C@H](O)COP(=O)([O-])OP(=O)([O-])OC[C@H]1O[C@@H](n3cnc4c(N)ncnc43)[C@H](O)[C@@H]1O)c1[nH]c(=O)[nH]c(=O)c1N2
Reaction SMILES (left to right): CCCCCCCCCCCCCCCCCC(=O)SCCNC(=O)CCNC(=O)[C@H](O)C(C)(C)COP(=O)([O-])OP(=O)([O-])OC[C@H]1O[C@@H](N2C=NC3=C2N=CN=C3N)[C@H](O)[C@@H]1OP(=O)([O-])[O-].CC1=CC2=C(C=C1C)N(C[C@H](O)[C@H](O)[C@H](O)COP(=O)([O-])OP(=O)([O-])OC[C@H]1O[C@@H](N3C=NC4=C3N=CN=C4N)[C@H](O)[C@@H]1O)C1=NC(=O)[N-]C(=O)C1=N2.[H+]>>CCCCCCCCCCCCCCC/C=C/C(=O)SCCNC(=O)CCNC(=O)[C@H](O)C(C)(C)COP(=O)([O-])OP(=O)([O-])OC[C@H]1O[C@@H](N2C=NC3=C2N=CN=C3N)[C@H](O)[C@@H]1OP(=O)([O-])[O-].CC1=CC2=C(C=C1C)N(C[C@H](O)[C@H](O)[C@H](O)COP(=O)([O-])OP(=O)([O-])OC[C@H]1O[C@@H](N3C=NC4=C3N=CN=C4N)[C@H](O)[C@@H]1O)C1=C(N2)C(=O)NC(=O)N1
Status: approved, chemically balanced.
Specific form of: a 2,3-saturated acyl-CoA + FAD + H(+) = a (2E)-enoyl-CoA + FADH2 (RHEA:44700)
